Enzyme: anthocyanin 6''-O-malonyltransferase
EC 2.3.1.171
Class: Transferases > Acyltransferases > Transferring groups other than aminoacyl groups
Systematic name: malonyl-CoA:anthocyanidin-3-O-beta-D-glucoside 6''-O-malonyltransferase

Reaction:
  malonyl-CoA + an anthocyanidin 3-O-beta-D-glucoside = CoA + an anthocyanidin 3-O-(6-O-malonyl-beta-D-glucoside)

Reactions in KEGG:
  Pelargonidin 3-O-glucoside + Malonyl-CoA <=> Pelargonidin 3-O-(6-O-malonyl-beta-D-glucoside) + CoA (R06801)
  Cyanidin 3-O-glucoside + Malonyl-CoA <=> Cyanidin 3-O-(6-O-malonyl-beta-D-glucoside) + CoA (R06817)
  Malonyl-CoA + Anthocyanidin 3-O-beta-D-glucoside <=> CoA + Anthocyanidin 3-O-(6-O-malonyl-beta-D-glucoside) (R07255)
  Delphinidin 3-O-glucoside + Malonyl-CoA <=> Delphinidin 3-O-(6''-O-malonyl)-beta-D-glucoside + CoA (R07938)

Substrates:
  malonyl-CoA; anthocyanidin 3-O-beta-D-glucoside

Products:
  CoA; anthocyanidin 3-O-(6-O-malonyl-beta-D-glucoside)

Pathways:
  Anthocyanin biosynthesis (map00942)

Comment:
  Acts on pelargonidin 3-O-glucoside in dahlia (Dahlia variabilis), delphinidin 3-O-glucoside, and on cyanidin 3-O-glucoside in transgenic petunia (Petunia hybrida).

Orthologs:
  anthocyanin 3-O-glucoside-6''-O-malonyltransferase (3MaT1, K12931)

History:
  EC 2.3.1.171 created 2004

References:
  Suzuki H et al. cDNA cloning, heterologous expressions, and functional characterization of malonyl-coenzyme a:anthocyanidin 3-o-glucoside-6"-o-malonyltransferase from dahlia flowers. Plant Physiol 130:2142-51 (2002) PMID:12481098
